Curated chemical-gene interactions, Comparative Toxicogenomics Database
Organism: Homo sapiens

The compound results in increased expression of mRNA:
- AR (PMID 29702199)

The compound metabolite results in decreased activity of protein:
- STS (PMID 11600235)

Interactions in context:
- the compound inhibits the reaction [Estradiol results in increased expression of CYP1A1 mRNA] (PMID 10619402)
- the compound inhibits the reaction [Estradiol results in increased expression of ESR1 mRNA] (PMID 29702199)

Compound: 4,17 beta-dihydroxy-4-androstene-3-one (MeSH C032278)
